Histamine biosynthesis in Rattus norvegicus (Rat)

Class: Amine and polyamine biosynthesis

Sub-pathway: histamine from L-histidine
Step 1 of 1: Histidine decarboxylase, gene Hdc, UniProt P16453, EC 4.1.1.22
  L-histidine + H(+) = histamine + CO2 [RHEA:20840]
  Cofactors: pyridoxal 5'-phosphate
  Regulation: Phosphorylation of brain HDC by cAMP-dependent protein kinase leads to enzyme inactivation.
